Ortholog: cytochrome b pre-mRNA-processing protein 6
KEGG ortholog K17663
Symbol: CBP6

## Functional classification
* KEGG Orthology (KO) > Brite Hierarchies > Protein families: genetic information processing > Mitochondrial biogenesis
* Mitochondrial biogenesis > Mitochondrial DNA transcription, translation, and replication factors > Mitochondrial transcription and translation factors > Other mitochondrial DNA transcription and translation factors

## Genes in model organisms
* Saccharomyces cerevisiae (budding yeast): CBP6

## References
* Kuhl I et al. Schizosaccharomyces pombe homologs of the Saccharomyces cerevisiae mitochondrial proteins Cbp6 and Mss51 function at a post-translational step of respiratory complex biogenesis. Mitochondrion 12:381-90 (2012) doi:10.1016/j.mito.2012.02.002
* Dieckmann CL and Tzagoloff A. Assembly of the mitochondrial membrane system. CBP6, a yeast nuclear gene necessary for synthesis of cytochrome b. J Biol Chem 260:1513-20 (1985) PMID:2981859
